S-methyl-L-methionine cycle

Organism: Arabidopsis thaliana
Source: AraCyc PMN 17

Reactions in order:
1. S-adenosyl-L-methionine + L-methionine => S-adenosyl-L-homocysteine + S-methyl-L-methionine (EC 2.1.1.12; METHIONINE-S-METHYLTRANSFERASE-RXN)
   enzyme: methionine S-methyltransferase, encoded by AT5G49810; evidence: PMID 12692340. Note: The enzyme is unique to plants.
   follows step 2
2. L-homocysteine + S-methyl-L-methionine => 2 L-methionine + H+ (EC 2.1.1.10; MMUM-RXN)
   enzyme: homocysteine S-methyltransferase, encoded by AT3G22740
   enzyme: S-methylmethionine:homocysteine S-methyltransferase, encoded by AT3G25900; inhibited by L-methionine; evidence: PMID 10747987. Note: There are two homocysteine methyltransferases in Arabidopsis, AtHMT-1 and AtHMT-2. The specific activity of AtHMT-1 is about 10-fold higher than that of AtHMT-2. Both utilize S-methylmethionine and S-adenosylmethionine as methyl donors, and have higher affinities with S-methylmethionine. AtHMT-1 is strongly inhibited by methionine, whereas AtHMT-2 is not.
   enzyme: homocysteine S-methyltransferase, encoded by AT3G25900, AT3G63250; evidence: PMID 10747987. Note: There are two homocysteine methyltransferases in Arabidopsis, AtHMT-1 and AtHMT-2. The specific activity of AtHMT-1 is about 10-fold higher than that of AtHMT-2. Both utilize S-methylmethionine and S-adenosylmethionine as methyl donors, and have higher affinities with S-methylmethionine. AtHMT-1 is strongly inhibited by methionine, whereas AtHMT-2 is not.
   enzyme: S-methylmethionine:homocysteine S-methyltransferase, encoded by AT3G63250; evidence: PMID 10747987. Note: There are two homocysteine methyltransferases in Arabidopsis, AtHMT-1 and AtHMT-2. The specific activity of AtHMT-1 is about 10-fold higher than that of AtHMT-2. Both utilize S-methylmethionine and S-adenosylmethionine as methyl donors, and have higher affinities with S-methylmethionine. AtHMT-1 is strongly inhibited by methionine, whereas AtHMT-2 is not.

Genes (4): MMT, HMT3, HMT-1, HMT2

Identifier: PWY-5441
Pathway class: Interconversions
References: PMID 12692340, 10747987

Summary:
Supporting evidence for this pathway in Arabidopsis thaliana col: This pathway is on the list of Ubiquitous Plant Pathways (UPP) that was generated for the COMET project, which includes pathways that are thought to be present in all or most land plants. All UPP pathways are automatically imported into databases regardless of Pathologic predictions. Summary from MetaCyc: S-methyl-L-methionine (SMM) is synthesized from L-methionine by EC 2.1.1.12 (MMT), an enzyme unique to plants. SMM has been hypothesized to be an essential methyl donor or a transportable form of sulfur, although these roles remain to be tested. The SMM cycle has been hypothesized to rectify overshoots in the conversion of free methionine required for protein biosynthesis to S-adenosyl-L-methionine (SAM) in the SAM cycle (S-adenosyl-L-methionine salvage II) by providing a way to convert the methionine moiety locked up in adenosylmethionine back to free methionine. Alternatively, the SMM cycle has been hypothesized to regulate the cellular SAM level, hence the methylation ratio. Characterization of an Arabidopsis MMT knock-out mutant, which has a significant higher level of SAM content and unaltered free methionine pool, indicates the SMM cycle contributes to regulation of cellular methylation ratio rather than preventing depletion of free methionine. The SMM cycle operates throughout the plant, and consumes half of the adenosylmethionine produced in Arabidopsis leaves.
